Organism: Homo sapiens
Source: CollecTRI
Content: signed transcription factor to target gene interactions collected from curated and text-mined resources

Activated targets (5):
- CCNB1 (cyclin B1): SIGNOR; PMID 20008130
- CD24 (CD24 molecule): GEREDB; PMID 8099505
- CDKN1C (cyclin dependent kinase inhibitor 1C): SIGNOR; PMID 20008130
- ELK1 (ETS transcription factor ELK1): SIGNOR; PMID 20008130
- JUN (Jun proto-oncogene, AP-1 transcription factor subunit): SIGNOR; PMID 20008130

Repressed targets (2):
- EGR1 (early growth response 1): SIGNOR; PMID 20008130
- MYC (MYC proto-oncogene, bHLH transcription factor): SIGNOR; PMID 20008130

Targets with no sign in the literature, counted as activated by default (10):
- DPPA4 (developmental pluripotency associated 4): ExTRI; PMID 17068183
- IFNG (interferon gamma): GEREDB; PMID 14688316
- IGHG1 (immunoglobulin heavy constant gamma 1 (G1m marker)): ExTRI; PMID 8094082
- CSF1 (colony stimulating factor 1): ExTRI; PMID 17532041
- PAK1 (p21 (RAC1) activated kinase 1): TRRUST; PMID 22897850
- IL2RA (interleukin 2 receptor subunit alpha): ExTRI; PMID 1349016
- BTG1 (BTG anti-proliferation factor 1): ExTRI, TRRUST; PMID 22897850
- THY1 (Thy-1 cell surface antigen): ExTRI; PMID 17068183
- BMP4 (bone morphogenetic protein 4): ExTRI; PMID 17068183
- LEFTY2 (left-right determination factor 2): ExTRI; PMID 17068183

Transcription factor: HLX (H2.0 like homeobox)
